# PLK1
Organism: Homo sapiens
Modification: dephosphorylation
Protein name: Serine/threonine-protein kinase PLK1

Substrates and sites (the sources may list a subunit or partner of the modifying enzyme):
1. RAD21: Ser175 [SIGNOR; PMID 15737063]; Ser454 [SIGNOR; PMID 15737063]
2. STAG2: Thr1109 [SIGNOR; PMID 15737063]; Ser1137 [SIGNOR; PMID 15737063]; Ser1224 [SIGNOR; PMID 15737063]